Pathway: CTP biosynthesis via de novo pathway
Organism: Mycobacterium bovis (strain ATCC BAA-935 / AF2122/97)

Class: Pyrimidine metabolism

Sub-pathway: UDP from UMP (UMPK route)
Step 1 of 1: Uridylate kinase, gene pyrH (BQ2027_MB2907C), UniProt P65930, EC 2.7.4.22
  UMP + ATP = UDP + ADP [RHEA:24400]
  Regulation: Inhibited by UTP.
  Location: Cytoplasm
  Function: Catalyzes the reversible phosphorylation of UMP to UDP.
  Evidence for the pathway: by sequence model

Sub-pathway: CTP from UDP
Step 2 of 2: CTP synthase, gene pyrG (BQ2027_MB1725), UniProt P0A5U3, EC 6.3.4.2
  UTP + L-glutamine + ATP + H2O = CTP + L-glutamate + ADP + phosphate + 2 H(+) [RHEA:26426]
  L-glutamine + H2O = L-glutamate + NH4(+) [RHEA:15889]
  UTP + NH4(+) + ATP = CTP + ADP + phosphate + 2 H(+) [RHEA:16597]
  Regulation: Allosterically activated by GTP, when glutamine is the substrate; GTP has no effect on the reaction when ammonia is the substrate. The allosteric effector GTP functions by stabilizing the protein conformation that binds the tetrahedral intermediate(s) formed during glutamine hydrolysis. Inhibited by the product CTP, via allosteric rather than competitive inhibition.
  Function: Catalyzes the ATP-dependent amination of UTP to CTP with either L-glutamine or ammonia as the source of nitrogen. Regulates intracellular CTP levels through interactions with the four ribonucleotide triphosphates.
  Evidence for the pathway: by sequence model
